MNXR136451: rbs_152

Reaction: D-glucose + amylose(n-1) = amylose(n) + H2O
Not balanced or not checked.

The same reaction in each source database:
- ModelSEED rxn11058 (rbs_152): H2O + amylose(n) = D-Glucose + amylose(n-1)
